kanosamine biosynthesis I (MetaCyc pathway; reactions matched in BKMS-react)

1. UDP-glucose + NAD+ <=> UDP-3-ketoglucose + NADH + H+
   enzyme:  (EC 1.1.1);  (EC 1.1.1.M53)
   note: natural substrates
   ids: KEGG R06594; MetaCyc RXN-9578
2. UDP-alpha-D-kanosamine + 2-oxoglutaramate = UDP-3-dehydro-alpha-D-glucose + L-glutamine
   enzyme:  (EC 2.6.1.M10)
   note: natural substrates
   ids: MetaCyc RXN-9579
3. UDP-alpha-D-kanosamine + H2O = H+ + kanosamine + UDP
   enzyme:  (EC 3.1.4.M4)
   note: natural substrates
   ids: MetaCyc RXN-9580
Gene names in square brackets are Swiss-Prot proteins with that EC number.